Curated chemical-gene interactions, Comparative Toxicogenomics Database
Organism: Mus musculus

The compound results in increased expression of protein:
- Ifng, Sod2 (PMID 9756418)

The compound results in increased expression of mRNA:
- Ifng (PMID 9756418)

The compound results in decreased expression of mRNA:
- Tgfb1 (PMID 9756418)

The compound results in decreased expression of protein:
- Tgfb1 (PMID 9756418)

Compound: protein-bound polysaccharide K, Basidiomycetes (MeSH C494124)
